GNRHR: pathway-derived functional interactions
Reactome functional interaction network. Organism: Homo sapiens.

GNRHR is acted on by [catalysis, shared input] CYSLTR1, CYSLTR2.
GNRHR is acted on by [expression control] CEBPA, CREB1, JUN.
GNRHR is functionally linked, without direction, to [same complex, shared input] GNA11, GNA14, GNA15, GNAQ, GNB1, GNG2, GNRH1, GNRH2.